PEA15 (phosphoprotein enriched in astrocytes 15)
Signalling relations curated in SPIKE. Organism: Homo sapiens.

Upstream: MYC inhibits (-) PEA15 by transcription regulation. MYC putative target genes [Zeller 2006, PMID 17093053]
Interacts with: PANK4 (IP) [PMID 16169070]; L1CAM (IP) [PMID 16169070]; AK9 (IP) [PMID 16169070]; FADD (IP) [PMID 16189514]; AKT1 (IP) [PMID 16189514]; MAPK1 (IP) [PMID 17255949]; LUC7L2 (IP) [PMID 16169070]; ABCD4 (IP) [PMID 16169070]